SynGO synapse annotation of Dip2a
Organism: Mus musculus
Type: Gene Ontology causal activity model
Rationale: - DIP2A is involved in acetylated coenzyme A (Ac-CoA) synthesis and is primarily expressed in the brain regions with abundant pyramidal neurons. - DIP2A is localized to dendritic spines in excitatory neurons (Fig.1) - shown with Western Blot of synaptosomes and fluorescence microscopy of cultured neurons - deletion of Dip2a in mice induces defects in spine morphogenesis along with thin postsynaptic density (PSD), and reduced synaptic transmission of pyramidal neurons (Fig. 2) - as shown with fluorescence microscopy, whole-cell patch clamp, Western Blot and TEM - DIP2A interacts with cortactin, an activity-dependent spine remodelling protein, and modulates its acetylation (Fig. 3) - shown by Western Blot of mural brain lysates and fluorescence microscopy - Acetylation cortactin is critical for DIP2A-regulated synaptic transmission. Acetylation mimetic cortactin rescues synaptic defects. (Fig. 6) - shown with whole-cell patch clamp of 8KQ infected Dip2a KO neurons at DIV10. Experimental description: Dip2a KO mice were generated using CRISPR/Cas9 technology and backcrossed with C57BL/6 over 9 generations. Heterozygous Dip2a KO mice were crossed for producing offspring. Littermate mice of WT and KO genotypes were allocated randomly for experiments. Primary cortical neurons were isolated from P0 pups.
Gene products: Dip2a

Annotated activities:
1. activity of Dip2a [cell fractionation, cell-based assay, immunodetection assay, knockout, microscopy, patch-clamp recording, qualitative western immunoblotting: PMID 31600191]
   part of: regulation of modification of postsynaptic actin cytoskeleton [PMID 31600191]